MICOS complex subunit MIC13
KEGG ortholog K24624
Symbol: MICOS13

Diseases:
* Combined oxidative phosphorylation deficiency (H00891)

Functional classification:
* KEGG Orthology (KO) > Brite Hierarchies > Protein families: genetic information processing > Mitochondrial biogenesis
* Mitochondrial biogenesis > Mitochondrial protein import machinery > Inner mambrane > MICOS complex

Genes in model organisms:
* Homo sapiens (human): MICOS13
* Mus musculus (house mouse): Micos13
* Drosophila melanogaster (fruit fly): QIL1
* Caenorhabditis elegans (nematode): W04C9.2
* Rattus norvegicus (rat): 120102271, Micos13
* Danio rerio (zebrafish): micos13

References:
* Guarani V et al. QIL1 is a novel mitochondrial protein required for MICOS complex stability and cristae morphology. Elife 4:e06265 (2015) doi:10.7554/eLife.06265
